SynGO synapse annotation of Actn2
GO-CAM causal activity model. Organism: Rattus norvegicus.
Rationale: α-actinin-2 is found abundantly in crude synaptosomal membrane (Fig. 2A) α-Actinin-2 protein is localized to excitatory synapses (Fig. 5) Immunogold labeling for α-actinin-2 in postsynaptic densities (Fig. 6) Colocalization of α-actinin-2 with postsynaptic proteins by EM (Fig. 7). 28/6/2017 Pim - ACTN2 is localized in membrane and cytosolic synape preparations (Fig.2). - ACTN2 is localized to exc. synapses as shown by co-localization with Glur1 - ACTN2 is mainly located at PSD (membrane and cytoplasmic part) and on microfilaments (a.k.a actin) (Fig.6). - ACTN2 is colocalizing at the inner face of the PSD membrane with the NR1 subunit (Fig.7).. Experimental description: M&M and results section Immunoblots of rat brain membranes Male Sprague Dawley rats were used for EM Crude synaptosomal membrane fraction from rat cortex

Annotated activities:
1. activity of Actn2 [cell fractionation, cell-based assay, confocal microscopy, electron microscopy, immunodetection assay: PMID 9454847]
   occurs in: postsynaptic actin cytoskeleton (part of glutamatergic synapse (part of hippocampal formation)) [PMID 9454847]

Gene products: Actn2